Reaction: NADH + 3-methylbutanoate + 2 H(+) = 3-methylbutanal + NAD(+) + H2O
Mass and charge balanced.

The same reaction in each source database:
- Rhea: 3-methylbutanal + NAD(+) + H2O = 3-methylbutanoate + NADH + 2 H(+)
- SABIO-RK: NAD+ + H2O + 3-Methylbutanal = NADH + H+ + Isovaleric acid

Names: aminobutyraldehyde dehydrogenase; aldehyde dehydrogenase (NAD(+))
EC numbers: 1.2.1.19 (aminobutyraldehyde dehydrogenase); 1.2.1.3 (aldehyde dehydrogenase (NAD(+)))
Source identifiers: Rhea 76655, SABIO-RK 10600
MetaNetX MNXR141429
